Neurotoxins
Rattus norvegicus, Comparative Toxicogenomics Database, MeSH D009498

Neurotoxins results in decreased expression of protein:
- Bcl2, Bcl2l1 (PMID 15190125)

Neurotoxins results in increased activity of protein:
- Casp3 (PMID 15190125)

Interactions in context:
- ursodoxicoltaurine inhibits the reaction [Neurotoxins results in increased activity of CASP3 protein] (PMID 15190125)
- MT3 protein results in decreased susceptibility to Neurotoxins (PMID 19453299)
- MT3 protein results in decreased susceptibility to [Neurotoxins results in increased abundance of Zinc] (PMID 19453299)

Effects on cell and tissue processes:
- Neurotoxins results in increased apoptotic process, in Cerebellar Cortex, Neurons (PMID 15190125)
- ursodoxicoltaurine inhibits the reaction [Neurotoxins results in increased apoptotic process], in Cerebellar Cortex, Neurons (PMID 15190125)
- Wortmannin inhibits the reaction [ursodoxicoltaurine inhibits the reaction [Neurotoxins results in increased apoptotic process]], in Cerebellar Cortex, Neurons (PMID 15190125)
- Estradiol inhibits the reaction [Neurotoxins results in increased cell death], in Neuroglia, Cell Line, Tumor (PMID 10715583)
- Neurotoxins results in increased cell death, in Substantia Nigra, Dopaminergic Neurons (PMID 18495090)
- Neurotoxins results in increased cell death, in Neuroglia, Cell Line, Tumor (PMID 10715583)
- Tacrolimus inhibits the reaction [Neurotoxins results in increased cell death], in Substantia Nigra, Dopaminergic Neurons (PMID 18495090)
- Tamoxifen inhibits the reaction [Neurotoxins results in increased cell death], in Neuroglia, Cell Line, Tumor (PMID 10715583)
- Neurotoxins affects cellular calcium ion homeostasis, in Hippocampus, Cells, Cultured, Intracellular Space (PMID 33631299)
- Neurotoxins results in increased glutamate secretion, in Brain, Synaptosomes (PMID 33631299)
- Neurotoxins results in decreased long-term synaptic potentiation, in Hippocampus (PMID 33631299)
- Neurotoxins affects regulation of neuronal action potential, in Hippocampus, Cells, Cultured, Intracellular Space (PMID 33631299)
- Neurotoxins affects regulation of neuronal action potential, in CA1 Region, Hippocampal, Pyramidal Cells (PMID 33631299)
